Possible Homo sapiens genes, matched automatically to the figure's text: PIK3R3, PIK3CG, PIK3R5, PIK3CD, PIK3CB, PIK3R6, PIK3R4, AKT1, MAPT, PIK3CA, GSK3B

Caption: The representation of the effects of ADAMTS on Tau production. Reelin binds to its receptors and activates phosphatidylinositol-3-kinase (PI3K) and protein kinase B (PKB/Akt). It leads a remarkable inhibition in glycogen synthase kinase 3β (GSK3β), which is an enzyme that regulates phosphorylation of the microtubule-stabilizing protein tau. After ADAMTS digest Reelin, depressed reelin level may in turn increase tau phosphorylation at the end of the signaling pathway. (It was adapted from the resources Krstic D [], Hisanaga A [], and Yu NN []).
Paper: Pathophysiological Function of ADAMTS Enzymes on Molecular Mechanism of Alzheimer’s Disease. Murat Serdar Gurses, et al. Aging Dis. 2016 Aug;7(4):479-490. PMC4963191, F2
Pathway figure: Representation of the effects of ADAMTS on Tau production
